Reaction: UDP-N-acetyl-alpha-D-muramoyl-L-alanyl-gamma-D-glutamyl-L-lysyl-D-alanine (MNXM91324) [side 1] = UDP-N-acetyl-alpha-D-muramoyl-L-alanyl-gamma-D-glutamyl-L-lysyl-D-alanine (MNXM91324) [side 2]
Mass and charge balanced. Transport between compartments.
Compounds:
- UDP-N-acetyl-alpha-D-muramoyl-L-alanyl-gamma-D-glutamyl-L-lysyl-D-alanine (MNXM91324; chebi:232760), C37H57N8O25P2, charge -3, SMILES CC(=O)N[C@H]1[C@@H](OP(=O)([O-])OP(=O)([O-])OC[C@H]2O[C@@H](N3C=CC(=O)NC3=O)[C@H](O)[C@@H]2O)O[C@H](CO)[C@@H](O)[C@@H]1O[C@H](C)C(=O)N[C@@H](C)C(=O)N[C@H](CCC(=O)N[C@@H](CCCC[NH3+])C(=O)N[C@H](C)C(=O)[O-])C(=O)[O-]

The same reaction in each source database:
- ModelSEED: UDP-Mur2Ac(oyl-L-Ala-g-D-Glu-L-Lys-D-Ala) [outside] = UDP-Mur2Ac(oyl-L-Ala-g-D-Glu-L-Lys-D-Ala) [inside]
- ModelSEED: UDP-Mur2Ac(oyl-L-Ala-g-D-Glu-L-Lys-D-Ala) [inside] = UDP-Mur2Ac(oyl-L-Ala-g-D-Glu-L-Lys-D-Ala) [outside]

Names: TRANS-RXNBWI-115630.ce.maizeexp.CPD-12258_CPD-12258; TRANS-RXNBWI-115630.cg.maizeexp.CPD-12258_CPD-12258

Source identifiers: ModelSEED rxn29896, ModelSEED rxn38768
MetaNetX MNXR179078
